AMP biosynthesis via salvage pathway in Nitrosococcus oceani (strain ATCC 19707 / BCRC 17464 / JCM 30415 / NCIMB 11848 / C-107)

Class: Purine metabolism

Sub-pathway: AMP from ADP
Step 1 of 1: Adenylate kinase, gene adk (Noc_2847), UniProt Q3J7A3, EC 2.7.4.3
  AMP + ATP = 2 ADP [RHEA:12973]
  Location: Cytoplasm
  Evidence for the pathway: by sequence model

Sub-pathway: AMP from adenine
Step 1 of 1: Adenine phosphoribosyltransferase, gene apt (Noc_0169), UniProt Q3JEP4, EC 2.4.2.7
  AMP + diphosphate = 5-phospho-alpha-D-ribose 1-diphosphate + adenine [RHEA:16609]
  Location: Cytoplasm
  Function: Catalyzes a salvage reaction resulting in the formation of AMP, that is energically less costly than de novo synthesis.
  Evidence for the pathway: by sequence model
